# transcription factor Sp3
KEGG ortholog K09193
Symbol: SP3

## Functional classification
* KEGG Orthology (KO) > Brite Hierarchies > Protein families: genetic information processing > Transcription factors
* Transcription factors > Eukaryotic type > Zinc finger > Cys2His2 SP/KLF family and related proteins

## Genes in model organisms
* Homo sapiens (human): SP3
* Mus musculus (house mouse): Sp3
* Rattus norvegicus (rat): Sp3
* Danio rerio (zebrafish): sp3b, sp3a

## References
* Suske G et al. Mammalian SP/KLF transcription factors: bring in the family. Genomics 85:551-6 (2005) doi:10.1016/j.ygeno.2005.01.005
* Bouwman P and Philipsen S. Regulation of the activity of Sp1-related transcription factors. Mol Cell Endocrinol 195:27-38 (2002) doi:10.1016/S0303-7207(02)00221-6
* Safe S and Abdelrahim M. Sp transcription factor family and its role in cancer. Eur J Cancer 41:2438-48 (2005) doi:10.1016/j.ejca.2005.08.006
